N,N-di-n-propyldopamine
Oryctolagus cuniculus, Comparative Toxicogenomics Database, MeSH C020895

Effects on cell and tissue processes:
- N,N-di-n-propyldopamine results in increased vasoconstriction, in Aorta (PMID 702336)
